Pathway: gluconeogenesis
Organism: Acaryochloris marina (strain MBIC 11017)

Class: Carbohydrate biosynthesis

Member: Glucose-6-phosphate isomerase, gene pgi (AM1_4272), UniProt B0CCT9, EC 5.3.1.9
  alpha-D-glucose 6-phosphate = beta-D-fructose 6-phosphate [RHEA:11816]
  Location: Cytoplasm
  Function: Catalyzes the reversible isomerization of glucose-6-phosphate to fructose-6-phosphate.
  Evidence for the pathway: by sequence model
Member: Triosephosphate isomerase, gene tpiA (AM1_4389), UniProt B0CEX1, EC 5.3.1.1
  D-glyceraldehyde 3-phosphate = dihydroxyacetone phosphate [RHEA:18585]
  Location: Cytoplasm
  Evidence for the pathway: by sequence model
